Transferred to 1.21.3.4
EC 1.10.3.7
Class: Oxidoreductases > Acting on diphenols and related substances as donors > With oxygen as acceptor

## Comment
  Transferred entry: sulochrin oxidase [(+)-bisdechlorogeodin-forming]. Now EC 1.21.3.4, sulochrin oxidase [(+)-bisdechlorogeodin-forming]

## History
  EC 1.10.3.7 created 1986, deleted 2002
